Organism: Homo sapiens
Source: PhosphoSitePlus regulatory sites

Modified sites with a known effect (1):
- T133 phosphorylation: VLSSRVRtGRSIRGF | function: molecular association, regulation; phosphorylation | process: carcinogenesis, induced | protein binding: GPX4 (induced) | note: induces phosphorylation of GPX4 | PMID 37156912

Protein: CKB (creatine kinase B)
Protein type: Amino Acid Metabolism - arginine and proline; EC 2.7.3.2; KINASE; Kinase, other
UniProt: P12277
